CLE25
Organism: Arabidopsis thaliana
Protein name: CLAVATA3/ESR (CLE)-related protein 25

Receptors in cell-cell communication lists:
- AT2G23950: listed by PlantPhoneDB; from literature
- BAM1 (Leucine-rich repeat receptor-like serine/threonine-protein kinase BAM1): listed by PlantPhoneDB; from literature
- BAM2 (Leucine-rich repeat receptor-like serine/threonine-protein kinase BAM2): listed by PlantPhoneDB; from literature
- CLV2 (Receptor-like protein CLAVATA2): listed by PlantPhoneDB; from STRING; from literature
- CRN (Inactive leucine-rich repeat receptor-like protein kinase CORYNE): listed by PlantPhoneDB; from literature